Enkephalin, Ala(2)-MePhe(4)-Gly(5)-
organism not stated, Comparative Toxicogenomics Database, MeSH D020875

Enkephalin, Ala(2)-MePhe(4)-Gly(5)- binds to protein:
- OPRM1 (PMID 24345467)

Enkephalin, Ala(2)-MePhe(4)-Gly(5)- results in increased activity of protein:
- OPRM1 (PMID 24345467)

Interactions in context:
- FOSB protein results in increased susceptibility to Enkephalin, Ala(2)-MePhe(4)-Gly(5)- (PMID 21907220)
- Enkephalin, Ala(2)-MePhe(4)-Gly(5)- results in increased activity of [OPRD1 protein binds to OPRM1 protein] (PMID 23818586)
- tyrosyl-tetrahydroisoquinolinecarbonyl-psi(methylamino)phenylalanyl-phenylalanine inhibits the reaction [Enkephalin, Ala(2)-MePhe(4)-Gly(5)- results in increased activity of [OPRD1 protein binds to OPRM1 protein]] (PMID 23818586)
- Enkephalin, Ala(2)-MePhe(4)-Gly(5)- binds to and results in increased activity of OPRM1 protein (PMID 10078993, 10534122, 10988119)
- methyl 2-(3-ethyl-9-fluoro-7a-hydroxy-8-methoxy-1,2,3,4,6,7,7a,12,12a,12b-decahydroindolo(2,3-a)quinolizin-2-yl)-3-methoxyacrylate inhibits the reaction [Enkephalin, Ala(2)-MePhe(4)-Gly(5)- binds to OPRM1 protein] (PMID 24345467)
- Morphine inhibits the reaction [Enkephalin, Ala(2)-MePhe(4)-Gly(5)- binds to OPRM1 protein] (PMID 24345467)
